PCCB deficiency
KEGG variant 5096v1, Homo sapiens
Type: Loss of function
Gene: PCCB  propionyl-CoA carboxylase subunit beta

Variations
  mutations; OmimVar: 232050

Networks
  Valine, leucine and isoleucine degradation (nt06024)

Diseases
  Propionic acidemia (H00175)

References
  Desviat LR et al. New splicing mutations in propionic acidemia. J Hum Genet 51:992-7 (2006) PMID:17051315
